MNXR196665: reaction in the MetaNetX namespace

Reaction: FADH2 (MNXM1105762) + 5-Chloro-2-hydroxy-p-benzoquinone (MNXM1363477) + 2 H(+) (MNXM1) = FAD (MNXM1364149) + 5-Chloro-1,2,4-trihydroxybenzene (MNXM5011)
Mass and charge balanced.
Compounds:
- FADH2 (MNXM1105762; chebi:58307), C27H33N9O15P2, charge -2, SMILES CC1=CC2=C(C=C1C)N(C[C@H](O)[C@H](O)[C@H](O)COP(=O)([O-])OP(=O)([O-])OC[C@H]1O[C@@H](N3C=NC4=C3N=CN=C4N)[C@H](O)[C@@H]1O)C1=C(N2)C(=O)NC(=O)N1
- 5-Chloro-2-hydroxy-p-benzoquinone (MNXM1363477; keggC:C21105), C6H3ClO3, charge 0, SMILES O=C1C=C(Cl)C(=O)C=C1O
- H(+) (MNXM1; mnx:PROTON), H, charge 1, SMILES [H+]
- FAD (MNXM1364149; chebi:57692), C27H33N9O15P2, charge 0, SMILES CC1=CC2=C(C=C1C)N(C[C@H](O)[C@H](O)[C@H](O)COP(=O)(O)OP(=O)(O)OC[C@H]1O[C@@H](N3C=NC4=C3N=CN=C4N)[C@H](O)[C@@H]1O)C1=NC(=O)NC(=O)C1=N2
- 5-Chloro-1,2,4-trihydroxybenzene (MNXM5011; keggC:C07102), C6H5ClO3, charge 0, SMILES OC1=CC(O)=C(O)C=C1Cl
EC numbers: 1.3.8

The same reaction in each source database:
- MetaCyc RXN-12313: 5-chlorohydroxyquinol + FAD <=> 5-chlorohydroxyquinone + FADH2
